two-component system, NarL family, capsular synthesis sensor histidine kinase RcsC
KEGG ortholog K07677
Symbol: rcsC
EC: 2.7.13.3

Pathways:
- Two-component system (map02020)
- Biofilm formation - Escherichia coli (map02026)

Functional classification:
- KEGG Orthology (KO) > Brite Hierarchies > Protein families: metabolism > Protein kinases
- KEGG Orthology (KO) > Brite Hierarchies > Protein families: signaling and cellular processes > Two-component system
- Enzymes > 2. Transferases > 2.7  Transferring phosphorus-containing groups > 2.7.13  Protein-histidine kinases > 2.7.13.3  histidine kinase
- Protein kinases > Histidine kinases > NarL family
- Two-component system > NarL family > RcsC-RcsD-RcsB (capsule synthesis)

Genes in model organisms:
- Escherichia coli K-12 MG1655: rcsC

Cross-references:
- COG: COG0642 COG0784
- GO: 0000155

References:
- Takeda S et al. A novel feature of the multistep phosphorelay in Escherichia coli: a revised model of the RcsC --> YojN --> RcsB signalling pathway implicated in capsular synthesis and swarming behaviour. Mol Microbiol 40:440-50 (2001) doi:10.1046/j.1365-2958.2001.02393.x
